Curated chemical-gene interactions, Comparative Toxicogenomics Database
Organism: organism not stated

The compound results in decreased activity of protein:
- F10 (PMID 25325928)

Compound: Rivaroxaban (MeSH D000069552)
